Gkn2 (MGI:MGI:1913534)
GO-CAM causal activity model. Organism: Mus musculus.

Annotated activities:
- Gkn2 acts causally upstream of or within response to bacterium [expression pattern: PMID 23012479]
- Gkn2 has no recorded molecular function [no data found: GO_REF:0000015]
Other statements:
- Gkn2 (located in basal part of cell (part of extraembryonic endoderm)) [direct assay: PMID 25290738]